# EPM2A (EPM2A glucan phosphatase, laforin)

Organism: Homo sapiens
Source: DEPOD

Protein substrates and sites (2):
- GSK3B (glycogen synthase kinase 3 beta): Ser-9 RPRTTsFAESC (in vitro and in vivo); PMID 16959610
- NFU1 (NFU1 iron-sulfur cluster scaffold): (in vitro); PMID 12915448
